Drug: Hydroxyurea (USP)
KEGG drug D00341
Also called: Hydroxycarbamide (JAN/INN); Droxia (TN); Hydrea (TN); Siklos (TN)

Properties
* Formula: CH4N2O2
* Exact mass: 76.0273
* Mol weight: 76.06

Efficacy
* Antineoplastic, Antimetabolite

Diseases
* Chronic myeloid leukemia
* Squamous cell carcinomas of the head and neck
* Sickle cell anemia

Targets
* RRM2

Pathways of the targets
* Purine metabolism (hsa00230)
* Pyrimidine metabolism (hsa00240)
* Glutathione metabolism (hsa00480)
* p53 signaling pathway (hsa04115)

Classification
* Anatomical Therapeutic Chemical (ATC) classification > L ANTINEOPLASTIC AND IMMUNOMODULATING AGENTS > L01 ANTINEOPLASTIC AGENTS > L01X OTHER ANTINEOPLASTIC AGENTS > L01XX Other antineoplastic agents > L01XX05 Hydroxycarbamide
* USP drug classification > Antineoplastics > Antineoplastics, Other > Antineoplastics, Miscellaneous > Hydroxyurea
* USP drug classification > Genetic, Enzyme, or Protein Disorder: Replacement, Modifiers, Treatment > Hydroxyurea
* Therapeutic category of drugs in Japan > 4  Agents affecting cellular function > 42  Antineoplastics > 422  Antimetabolites > 4229  Others
* Target-based classification of drugs > Enzymes > Oxidoreductases (EC1) > Ribonucleoside-diphosphate reductase > RRM2
* New drug approvals in Europe [br08329.html] > European public assessment reports (EPAR) authorised medicine

Comment
* Same as: C07044
* Therapeutic category: 4229
* ATC code: L01XX05
* Product: D00341<JP/US>

Cross-references
* CAS: 127-07-1
* PubChem: 7847407
* ChEBI: 44423
* PDB-CCD: NHY[PDBj]
* LigandBox: D00341
* J-GLOBAL: J2.937H
